Caption: Strategies of nanotechnology-aided targeting of senescence pathways in anti-cancer therapy. Nano-DDSs can specifically target senescence-associated signaling pathways, exerting anti-cancer effects through four core strategies: directly inducing cancer cell senescence, mediating metabolic interventions to eliminate cancer cells, and regulating cancer immunity and the TME. Nano-drug delivery systems (Nano-DDSs), palbociclib (Pal), phosphofructokinase 1 (PFK1), pyruvate kinase M2 (PKM2), senescent cells (SNCs), reactive oxygen species (ROS), senescent cancer cells (SCCs), tumor microenvironment (TME), cancer-associated fibroblast (CAF), extracellular matrix (ECM), senescent cancer-associated fibroblasts (SC-CAFs). Created with BioRender.com
Paper: Advanced drug delivery platforms targeting cellular senescence: A promising strategy for cancer therapy. Xue Zhang, et al. Acta Pharm Sin B. 2026 Jun;16(6). PMC13304709, F5
Pathway figure: Strategies of nanotechnology-aided targeting of senescence pathways in anti-cancer therapy
